Organism: Salmonella paratyphi A (strain ATCC 9150 / SARB42)

Sub-pathway: NH(3) and pyruvate from D-alanine
Step 1 of 1: D-amino acid dehydrogenase, gene dadA (SPA1070), UniProt Q5PCU1, EC 1.4.99.-
  a D-alpha-amino acid + A + H2O = a 2-oxocarboxylate + AH2 + NH4(+) [RHEA:18125]
  Cofactors: FAD

Pathway: D-alanine degradation (amino-acid degradation) in Salmonella paratyphi A (strain ATCC 9150 / SARB42).
